Differentially expressed coat color genes in Changthangi Pashmina goat and their involvement in melanogenesis signaling pathway (Adapted from ref.)
Comparative transcriptome analysis reveals the genetic basis of coat color variation in Pashmina goat. Basharat Bhat, et al. Sci Rep. 2019;9:6361. PMC6478727, F2

Differentially expressed coat color genes in Changthangi Pashmina goat and their involvement in melanogenesis signaling pathway (Adapted from ref.). DEGs are shown in red coloured frames. Number (1, 2, and 3) represents contrast groups. 1 Black Vs White. 2 Black Vs Brown. 3 White Vs Brown.

Automatic matches of the figure's words to Homo sapiens gene names (unchecked): MITF, CTNNB1, DCT, TYRP1
